Glycerophospholipid metabolism in an organism that the file does not name
Subsystem of OptFlux repository model iLB1027, a genome-scale metabolic model of an organism that the file does not name. It holds 4 reactions and 3 genes.
The model file names no subsystems; reactions are grouped by the subsystem or pathway that their identifiers have in BiGG, VMH, KEGG or MetaCyc, so a group may be only a fragment of its pathway.

1. Ethanolamine kinase, EC 2.7.1.82
   ATP + Ethanolamine => ADP + H+ + Ethanolamine phosphate  (cytoplasm)
   Genes: G_308785

2. CTP: phosphatidylethanolamine cytidylyltransferase, EC 2.7.7.14
   H+ + Ethanolamine phosphate + CTP => Diphosphate + CDP-ethanolamine  (cytoplasm)
   Genes: G_309222

3. glycerol-3-phosphate: acyl-ACP acyltransferase (16:0), EC 2.3.1.15
   Palmitoy-[acyl-carrier protein] (C16:0) + Glycerol 3-phosphate => Acyl-carrier protein + 1-Hexadecanoyl-sn-glycerol-3-phosphate  (chloroplast)
   Genes: G_311281

4. glycerol-3-phosphate: acyl-ACP acyltransferase (18:0), EC 2.3.1.15
   Octadecanoyl-[acyl-carrier protein] (C18:0) + Glycerol 3-phosphate => 1-Octadecanoyl-sn-glycerol-3-phosphate + Acyl-carrier protein  (chloroplast)
   Genes: G_311281